ModelSEED biochemistry: compounds

[beta-D-Fucf-(1->3)-beta-6DManHep-(1->3)]n-alpha-D-GlcNAc-PP-undecaprenol (cpd45534): formula C102H168NO39P2R, charge -2; SMILES *O[C@@H]1[C@@H](O)[C@H](O[C@@H]2[C@H](O)[C@H](O[C@@H]3[C@@H](O)[C@H](O[C@@H]4[C@H](O)[C@H](O[C@@H]5[C@@H](O)[C@H](O[C@@H]6[C@H](O)[C@H](O[C@H]7[C@H](O)[C@@H](CO)O[C@H](OP(=O)([O-])OP(=O)([O-])OC/C=C(/C)CC/C=C(/C)CC/C=C(/C)CC/C=C(/C)CC/C=C(/C)CC/C=C(/C)CC/C=C(/C)CC/C=C(/C)CC/C=C(\C)CC/C=C(\C)CCC=C(C)C)[C@@H]7NC(C)=O)O[C@H](CCO)[C@H]6O)O[C@H]5C(C)O)O[C@H](CCO)[C@H]4O)O[C@H]3C(C)O)O[C@H](CCO)[C@H]2O)O[C@H]1C(C)O; synonyms [beta-D-fucofuranosyl-(1->3)-beta-6-deoxy-D-manno-heptosyl-(1->3)]n-N-acetyl-alpha-D-glucosaminyl-diphospho-ditrans,octacis-undecaprenol; MetaCyc CPD-24308; reaction: H2O + dTDP-D-beta-fucofuranose + [beta-D-Fucf-(1->3)-beta-6DManHep-(1->3)]n-alpha-D-GlcNAc-PP-undecaprenol <=> 2 H+ + dTDP + alpha-D-Fucf-(1->3)-[beta-D-Fucf-(1->3)-beta-6DManHep-(1->3)]n-alpha-D-GlcNAc-PP-undecaprenol (rxn58671)
a 3,N4-ethenocytosine in DNA (cpd45535): formula C11H11N3O10P2R2, charge -2; SMILES *OP(=O)([O-])OC[C@H]1O[C@@H](n2ccc3nccn3c2=O)C[C@@H]1OP(=O)([O-])O*; MetaCyc ETHENOCYTOSINE-IN-DNA
an organic thioarsenocal compound (cpd45538): MetaCyc Thioarsenicals
an arsine (cpd45539): formula AsR3, charge 0; SMILES *[As](*)*; MetaCyc Arsines
digitoxose (cpd45540): MetaCyc Digitoxose
a modified 2'-deoxyribonucleoside (cpd45541): MetaCyc modified-deoxyribonucleoside
a tetrose (cpd45542): MetaCyc Tetroses
mycinose (cpd45543): MetaCyc Mycinose
a heptose (cpd45544): MetaCyc Heptoses
a triose (cpd45545): MetaCyc Trioses
an octose (cpd45546): MetaCyc Octoses
a pentose (cpd45547): MetaCyc Pentoses
a ketose (cpd45548): MetaCyc Ketoses
an amino sugar (cpd45549): MetaCyc Amino-Sugars
a 2-methylthiocytosine32 in tRNA (cpd45550): formula C10H13N3O10P2R2S, charge -2; SMILES *OP(=O)([O-])OC[C@H]1O[C@@H](n2ccc(=N)nc2SC)[C@H](O)[C@@H]1OP(=O)([O-])O*; synonyms ms2C tRNA; MetaCyc A-2-METHYLTHIOCYTOSINE32-IN-TRNA; reaction: O2 + 2-Oxoglutarate + a 2-methylthiocytosine32 in tRNA <=> CO2 + Succinate + Formaldehyde + 2-Thiocytosine-32-In-tRNAs (rxn58694)
a tRNA containing 2'-O-methylcytosine or 2'-O-methyluridine (cpd45551): MetaCyc tRNAs-with-O-methyl-C-or-U
a modified guanine within RNA (cpd45552): MetaCyc Modified-guanine-in-RNAs
a modified nucleobase within rRNA (cpd45553): MetaCyc Modified-Nucleobases-in-rRNA
a modified adenine within RNA (cpd45554): MetaCyc Modified-adenine-in-RNAs
a modified uracil within RNA (cpd45555): MetaCyc Modified-uracil-in-RNAs
a carotene (cpd45556): MetaCyc Carotenes
a modified nucleobase within a tRNA (cpd45557): MetaCyc Modified-Nucleobases-in-tRNA
a ketocarotenoid (cpd45558): MetaCyc Ketocarotenoids
N-acetyl-D-mannosaminouronate (cpd45559): formula C8H12NO7, charge -1, mass 234.185; SMILES CC(=O)N[C@@H]1C(O)O[C@H](C(=O)[O-])[C@@H](O)[C@@H]1O; InChIKey KSOXQRPSZKLEOR-YWVKXGPRSA-M; synonyms N-acetyl-D-mannosaminouronic acid; MetaCyc ManNAcA
an apocarotenoid (cpd45560): MetaCyc Apocarotenoids
a xanthophyll (cpd45561): MetaCyc Xanthophylls
a 3,6-dideoxyhexose (cpd45562): MetaCyc 36-Dideoxyhexoses
oscillaxanthin (cpd45563): formula C52H76O14, charge 0, mass 925.164; SMILES CC(/C=C/C=C(C)/C=C/C=C(C)/C=C/[C@@H](OC1O[C@@H](CO)[C@H](O)[C@@H](O)[C@@H]1O)C(C)(C)O)=C\C=C\C=C(C)\C=C\C=C(C)\C=C\C=C(C)\C=C\[C@@H](OC1O[C@@H](CO)[C@H](O)[C@@H](O)[C@@H]1O)C(C)(C)O; InChIKey JILJATPHTFGSNK-KOHHWZSTSA-N; MetaCyc CPD-11455
a trimethylated arsenoriboside (cpd45564): formula C8H17AsO4R, charge 1; SMILES *O[C@@H]1O[C@H](C[As+](C)(C)C)[C@@H](O)[C@H]1O; MetaCyc Trimethylated-Arsenoribosides
a modified nucleobase within mRNA (cpd45565): MetaCyc Modified-Nucleobases-in-mRNA
an arsenosugar (cpd45566): formula C7H14AsO5R, charge 0; SMILES *O[C@@H]1O[C@H](C[As](C)(C)=O)[C@@H](O)[C@H]1O; synonyms a dimethylated arsenoriboside; MetaCyc Dimethylated-Arsenoribosides
a 6-deoxypyranose (cpd45567): synonyms a 6-deoxyhexose; MetaCyc 6-Deoxyhexoses
a dimethylated thio-arsenoriboside (cpd45568): formula C7H14AsO4RS, charge 0; SMILES *O[C@@H]1O[C@H](C[As](C)(C)=S)[C@@H](O)[C@H]1O; MetaCyc Dimethylated-Thiorsenoribosides
a 2,6-dideoxyhexose (cpd45569): MetaCyc 26-Dideoxyhexoses
a carotenoid (cpd45570): MetaCyc carotenoids
a 5'-hydroxy-oligo-ribonucleotide (cpd45571): MetaCyc 5-hydroxyoligo-ribonucleotides
an oxyluciferin (cpd45572): MetaCyc Oxyluciferins
a tetritol (cpd45573): MetaCyc Tetritols
a heptitol (cpd45574): formula C7H16O7, charge 0, mass 212.199; SMILES OCC(O)C(O)C(O)C(O)C(O)CO; InChIKey OXQKEKGBFMQTML-UHFFFAOYSA-N; MetaCyc Heptitols
a hexitol (cpd45575): formula C6H14O6, charge 0, mass 182.173; SMILES OCC(O)C(O)C(O)C(O)CO; InChIKey FBPFZTCFMRRESA-UHFFFAOYSA-N; MetaCyc Hexitols
a pentitol (cpd45576): formula C5H12O5, charge 0, mass 152.147; SMILES OCC(O)C(O)C(O)CO; InChIKey HEBKCHPVOIAQTA-UHFFFAOYSA-N; MetaCyc Pentitols
an alditol derivative (cpd45577): synonyms a sugar alcohol derivative; MetaCyc Alditol-Derivatives
a modified sugar (cpd45578): MetaCyc Modified-Sugars
an ultra-long-chain fatty alcohol (cpd45579): formula C27H55OR, charge 0; SMILES *CCCCCCCCCCCCCCCCCCCCCCCCCCCO; MetaCyc Ultra-Long-Chain-Alcohols
a cyclitol (cpd45581): MetaCyc Cyclitols
N-arachidonoyl-L-threonine (cpd45582): formula C24H38NO4, charge -1, mass 404.568; SMILES CCCCC/C=C\C/C=C\C/C=C\C/C=C\CCCC(=O)N[C@H](C(=O)[O-])[C@@H](C)O; InChIKey GTCXYWWBJBSQCG-ULYQKICBSA-M; synonyms N-(5Z,8Z,11Z,14Z)-eicosatetraenoyl-L-threonine; N-(5Z,8Z,11Z,14Z)-icosatetraenoyl-L-threonine; N-arachidonoylthreonine; arachidonoyl Thr; arachidonoyl threonine; MetaCyc CPD-25760
dihydroosmaronin (cpd45583): formula C11H19NO6, charge 0, mass 261.274; SMILES C[C@@H](CC#N)CO[C@@H]1O[C@H](CO)[C@@H](O)[C@H](O)[C@H]1O; InChIKey HMHWOCAKHBBOPZ-OVHRRVLLSA-N; MetaCyc CPD-22483; reaction: UDP-glucose + (S)-4-hydroxy-3-methylbutanenitrile <=> UDP + H+ + dihydroosmaronin (rxn59760)
HDM2BOA-glucoside (cpd45584): formula C17H23NO11, charge 0, mass 417.369; SMILES COc1ccc2c(c1OC)OC(O[C@@H]1O[C@H](CO)[C@@H](O)[C@H](O)[C@H]1O)C(=O)N2OC; InChIKey AJLYPYKZKJKHKI-FPUYRSMXSA-N; synonyms 2-(2-hydroxy-4,7,8-trimethoxy-1,4-benzoxazin-3-one)-b-D-glucopyranose; MetaCyc CPD-22325; reaction: S-Adenosyl-L-methionine + DIM2BOA-beta-D-glucoside <=> S-Adenosyl-homocysteine + H+ + HDM2BOA-glucoside (rxn59000)
N-arachidonoyl-L-lysine (cpd45585): formula C26H44N2O3, charge 0, mass 432.645; SMILES CCCCC/C=C\C/C=C\C/C=C\C/C=C\CCCC(=O)N[C@@H](CCCC[NH3+])C(=O)[O-]; InChIKey FZWVZFRYSZWJHL-UGLSNKNVSA-N; synonyms N-arachidonoyllysine; arachidonoyl Lys; arachidonoyl lysine; MetaCyc CPD-25778
nhatrangin A (cpd45586): formula C21H31O8, charge -1, mass 411.471; SMILES CO[C@@H](CC[C@H](C)[C@@H](OC(=O)C[C@@H](O)[C@@H](C)O)[C@@H](C)C(=O)[O-])c1cccc(O)c1; InChIKey SDQFZZGLPYJDFO-IKZAZAHWSA-M; MetaCyc CPD-21921
N-pyruvoyl-L-glutamate (cpd45587): formula C8H9NO6, charge -2, mass 215.162; SMILES CC(=O)C(=O)N[C@@H](CCC(=O)[O-])C(=O)[O-]; InChIKey JHLSCKRPFIRSSX-YFKPBYRVSA-L; MetaCyc CPD-24913; reaction: isochorismoyl-L-glutamate => SALC + N-pyruvoyl-L-glutamate (rxn59115)
N-palmitoyl-L-tryptophan (cpd45588): formula C27H41N2O3, charge -1, mass 441.632; SMILES CCCCCCCCCCCCCCCC(=O)N[C@@H](Cc1c[nH]c2ccccc12)C(=O)[O-]; InChIKey YFPVRCYDDXYINM-VWLOTQADSA-M; synonyms N-palmitoyl Trp; N-palmitoyltryptophan; palmitoyl Trp; MetaCyc CPD-25811
epidermin (cpd45589): formula C11H19NO6, charge 0, mass 261.274; SMILES CC(C)(CC#N)O[C@@H]1O[C@H](CO)[C@@H](O)[C@H](O)[C@H]1O; InChIKey GDSYPXWUHMRTHT-SPFKKGSWSA-N; synonyms 3-methyl-3-[3,4,5-trihydroxy-6-(hydroxymethyl)oxan-2-yl]oxybutanenitrile; MetaCyc CPD-22484; reaction: UDP-glucose + 3-hydroxy-3-methylbutanenitrile <=> UDP + H+ + epidermin (rxn60523)
epiheterodendrin (cpd45590): formula C11H19NO6, charge 0, mass 261.274; SMILES CC(C)[C@H](C#N)O[C@@H]1O[C@H](CO)[C@@H](O)[C@H](O)[C@H]1O; InChIKey CQWWASNOGSDPRL-OVHRRVLLSA-N; synonyms dihydroacacipetalin; MetaCyc CPD-22477; reaction: UDP-glucose + (R)-2-hydroxy-3-methybutanenitrile <=> UDP + H+ + epiheterodendrin (rxn59909)
N-arachidonoyl-L-glutamine (cpd45591): formula C25H39N2O4, charge -1, mass 431.594; SMILES CCCCC/C=C\C/C=C\C/C=C\C/C=C\CCCC(=O)N[C@@H](CCC(N)=O)C(=O)[O-]; InChIKey XNAYJICFDMIWEO-HUDVFFLJSA-M; synonyms N-arachidonoylglutamine; arachidonoyl Gln; arachidonoyl glutamine; MetaCyc CPD-25774
1,2-dipalmitoyl-3-O-[beta-D-glucopyranosyl-(1->6)-O-beta-D-glucopyranosyl]-sn-glycerol (cpd45593): formula C47H88O15, charge 0, mass 893.203; SMILES CCCCCCCCCCCCCCCC(=O)OC[C@H](CO[C@@H]1O[C@H](CO[C@@H]2O[C@H](CO)[C@@H](O)[C@H](O)[C@H]2O)[C@@H](O)[C@H](O)[C@H]1O)OC(=O)CCCCCCCCCCCCCCC; InChIKey TUUXXJDESDKYDH-LJFKUGSCSA-N; MetaCyc CPD-22626
N-palmitoyl-L-methionine (cpd45594): formula C21H40NO3S, charge -1, mass 386.612; SMILES CCCCCCCCCCCCCCCC(=O)N[C@@H](CCSC)C(=O)[O-]; InChIKey FCVASHHBGGKTGT-IBGZPJMESA-M; synonyms N-palmitoyl Met; N-palmitoylmethionine; palmitoyl Met; MetaCyc CPD-25808
N-oleoyl-L-histidine (cpd45595): formula C24H41N3O3, charge 0, mass 418.598; SMILES CCCCCCCC/C=C\CCCCCCCC(=O)N[C@@H](Cc1c[nH]c[nH+]1)C(=O)[O-]; InChIKey QJFAABXOMYWNGP-DYYZXQNHSA-N; synonyms N-oleoyl His; N-oleoylhistidine; oleoyl His; MetaCyc CPD-25789
N-arachidonoyl-L-arginine (cpd45596): formula C26H44N4O3, charge 0, mass 460.659; SMILES CCCCC/C=C\C/C=C\C/C=C\C/C=C\CCCC(=O)N[C@@H](CCC[NH+]=C(N)N)C(=O)[O-]; InChIKey HDOXJFBYXTYRDH-PYLLGFJESA-N; synonyms N-arachidonoylarginine; arachidonoyl Arg; arachidonoyl arginine; MetaCyc CPD-25771
N-[(3-palmitoyloxy)-palmitoyl]glycine (cpd45597): formula C34H64NO5, charge -1, mass 566.883; SMILES CCCCCCCCCCCCCCCC(=O)OC(CCCCCCCCCCCCC)CC(=O)NCC(=O)[O-]; InChIKey GFABHZOVNJOLFL-UHFFFAOYSA-M; synonyms N-[(3-hexadecanoyoxy)-hexadecanoy]glycine; MetaCyc CPD-22495; reaction: H+ + Palmitoyl-ACP + N-(3-hydroxyhexadecanoyl)glycine <=> ACP + N-[(3-palmitoyloxy)-palmitoyl]glycine (rxn59604)
N-palmitoyl-L-glutamate (cpd45598): formula C21H37NO5, charge -2, mass 383.527; SMILES CCCCCCCCCCCCCCCC(=O)N[C@@H](CCC(=O)[O-])C(=O)[O-]; InChIKey KMAOMYOPEIRFLB-SFHVURJKSA-L; synonyms N-palmitoyl Glu; N-palmitoylglutamate; palmitoyl Glu; MetaCyc CPD-25805
N-oleoyl-L-aspartate (cpd45599): formula C22H37NO5, charge -2, mass 395.538; SMILES CCCCCCCC/C=C\CCCCCCCC(=O)N[C@@H](CC(=O)[O-])C(=O)[O-]; InChIKey XFBKKGFUMFHHHK-VJIACCKLSA-L; synonyms N-oleoyl Asp; N-oleoylaspartate; oleoyl Asp; MetaCyc CPD-25786
dehydroluteothin (cpd45600): formula C22H23NO5, charge 0, mass 381.427; SMILES COc1oc(/C=C/C(C)=C/C(C)=C/c2ccc([N+](=O)[O-])cc2)c(C)c(=O)c1C; InChIKey YUMXMFAGOLAFEO-XLVOUAESSA-N; synonyms dehydrodeoxyaureothin; MetaCyc CPD-21808; reaction: (7R)-7-hydroxyluteothin <=> H2O + dehydroluteothin (rxn57732)
N-palmitoyl-L-arginine (cpd45601): formula C22H44N4O3, charge 0, mass 412.615; SMILES CCCCCCCCCCCCCCCC(=O)N[C@@H](CCC[NH+]=C(N)N)C(=O)[O-]; InChIKey DENIQPHQUIGDJZ-IBGZPJMESA-N; synonyms N-(hexadecanoyl)-L-arginine; N-palmitoyl Arg; N-palmitoylarginine; MetaCyc CPD-25764
p-nitrophenyl-alpha-L-fucoside (cpd45602): formula C12H15NO7, charge 0, mass 285.253; SMILES C[C@@H]1O[C@@H](Oc2ccc([N+](=O)[O-])cc2)[C@@H](O)[C@H](O)[C@@H]1O; InChIKey YILIDCGSXCGACV-SQKFTNEHSA-N; synonyms 4-nitrophenyl-alpha-L-fucoside; PNP-alpha-L-fucopyranoside; pNPalphaFucp; MetaCyc CPD-23667
N-palmitoyl-L-asparagine (cpd45603): formula C20H37N2O4, charge -1, mass 369.523; SMILES CCCCCCCCCCCCCCCC(=O)N[C@@H](CC(N)=O)C(=O)[O-]; InChIKey FTMCGBHTBKAWHW-KRWDZBQOSA-M; synonyms N-palmitoyl Asn; N-palmitoylasparagine; palmitoyl Asn; MetaCyc CPD-25802
N-arachidonoyl-L-tyrosine (cpd45604): formula C29H40NO4, charge -1, mass 466.639; SMILES CCCCC/C=C\C/C=C\C/C=C\C/C=C\CCCC(=O)N[C@@H](Cc1ccc(O)cc1)C(=O)[O-]; InChIKey QUMCPEFSPGOHMM-CYPURTGSSA-M; synonyms N-arachidonoyltyrosine; arachidonoyl Tyr; arachidonoyl tyrosine; MetaCyc CPD-25782
N-oleoyl-L-alanine (cpd45605): formula C21H38NO3, charge -1, mass 352.536; SMILES CCCCCCCC/C=C\CCCCCCCC(=O)N[C@@H](C)C(=O)[O-]; InChIKey CHQZBIVWDKADIA-GDWUOILNSA-M; synonyms N-(9Z-octadecenoyl)-L-alanine; N-[(9Z)-octadecenoyl]-L-alanine; N-oleoylalanine; MetaCyc CPD-25761